Glycerol degradation via glycerol kinase pathway in Vibrio vulnificus (strain CMCP6)

Class: Polyol metabolism

Sub-pathway: sn-glycerol 3-phosphate from glycerol
Step 1 of 1: Glycerol kinase, gene glpK (VV1_1787), UniProt Q8DBM6, EC 2.7.1.30
  glycerol + ATP = sn-glycerol 3-phosphate + ADP + H(+) [RHEA:21644]
  Regulation: Inhibited by fructose 1,6-bisphosphate (FBP).
  Evidence for the pathway: by sequence model

Sub-pathway: glycerone phosphate from sn-glycerol 3-phosphate (anaerobic route)
Step 1 of 1: Anaerobic glycerol-3-phosphate dehydrogenase subunit B, gene glpB (VV2_0011), UniProt Q8D7Y4, EC 1.1.5.3
  a quinone + sn-glycerol 3-phosphate = dihydroxyacetone phosphate + a quinol [RHEA:18977]
  Cofactors: FMN
  Evidence for the pathway: by sequence model
